EC 1.5.7.1: methylenetetrahydrofolate reductase (ferredoxin)

Other names: 5,10-methylenetetrahydrofolate reductase
Class: Oxidoreductases (EC 1.-.-.-) > Acting on the CH-NH group of donors (EC 1.5.-.-) > With an iron-sulfur protein as acceptor (EC 1.5.7.-)
Reaction catalysed:
- (6S)-5-methyl-5,6,7,8-tetrahydrofolate + 2 oxidized [2Fe-2S]-[ferredoxin] = (6R)-5,10-methylene-5,6,7,8-tetrahydrofolate + 2 reduced [2Fe-2S]-[ferredoxin] + 2 H(+)
Rhea reactions: (6S)-5-methyl-5,6,7,8-tetrahydrofolate + 2 oxidized [2Fe-2S]-[ferredoxin] = (6R)-5,10-methylene-5,6,7,8-tetrahydrofolate + 2 reduced [2Fe-2S]-[ferredoxin] + 2 H(+) (RHEA:14229)
Comments:
- The enzyme from Clostridium formicoaceticum catalyzes the reduction of methylene blue, menadione, benzyl viologen, rubredoxin or FAD with 5-methyltetrahydrofolate and the oxidation of reduced ferredoxin or FADH2 with 5,10-methylenetetrahydrofolate.
- However, unlike EC 1.5.1.20, EC 1.5.1.53, or EC 1.5.1.24, there is no activity with either NADH or NADP(+).
